DDX21 (Homo sapiens): relations recorded in Comparative Toxicogenomics Database
Gene-to-gene relations here were derived automatically, often by joining two papers through a shared chemical. They need not mean that one gene acts on the other.

DDX21 has its expression controlled by FGF2 [PMID 37664457]; PPARA [PMID 19710929].
DDX21 has its state changed by OGA.
DDX21 is affected by 17beta-estradiol [PMID 16514628, 23019147, 31614463, 32387340]; 2,3,7,8-tetrachlorodibenzodioxine [PMID 18061397, 20106945, 21632981, 22903824]; 2,4,6-tribromophenol [PMID 31675489]; 3',5'-cyclic UMP; 3,3',5,5'-tetrabromobisphenol A [PMID 31675489]; Arsenic Trioxide [PMID 25419056]; FR900359 [PMID 37730182]; Resveratrol [PMID 23557933, 26667767]; S-(1,2-dichlorovinyl)-L-cysteine [PMID 35811015]; afimoxifene [PMID 16514628, 21233418]; aflatoxin B1 [PMID 15890375, 22100608, 27153756]; all-trans-retinoic acid [PMID 15498508, 16054129, 16604517]; aristolochic acid A [PMID 33212167]; belinostat [PMID 19606018]; benzo[a]pyrene [PMID 18061397, 22228805]; benzo[a]pyrene diol epoxide I [PMID 26238291]; bisphenol A [PMID 20678512, 21786754, 25181051, 30903817, 32387340, 37567409]; caffeine [PMID 35688186]; chloropicrin [PMID 26352163, 28476498]; cisplatin [PMID 27594783]; cobalt dichloride [PMID 19320972, 22202117]; coumarin [PMID 35688186]; cyclosporin A [PMID 20106945, 25562108]; decabromodiphenyl ether [PMID 31675489]; enzyme inhibitor [PMID 23301498].
DDX21 is affected by estrogen [PMID 21233418]; fulvestrant [PMID 16514628]; ivermectin [PMID 32959892]; leflunomide [PMID 28988120]; lipopolysaccharide [PMID 26667767, 35811015]; methyl methanesulfonate [PMID 23649840]; nickel atom [PMID 25583101]; ochratoxin A [PMID 29098329]; perfluorononanoic acid [PMID 32588087]; phenobarbital [PMID 35881160]; pirinixic acid [PMID 19710929]; potassium dichromate [PMID 23718831]; raloxifene hydrochloride [PMID 16514628]; ribonucleotide; sunitinib [PMID 31533062]; tamibarotene [PMID 15498508]; tamoxifen [PMID 14699072]; temozolomide [PMID 31758290]; tert-butyl hydroperoxide [PMID 15336504]; urethane [PMID 28818685]; valproic acid [PMID 17292431, 19101580, 23179753, 25979313]; zinc dichloride [PMID 22202117].